# Bcav_0107 regulon

Organism: Clavibacter michiganensis subsp. michiganensis NCPPB 382
Source: RegPrecise 3
Regulator type: Transcription factor
Size: 2 genes in 1 operons
Method: comparative genomics reconstruction; positions are relative to the first gene's start codon

Regulated operons:
- Bcav_0107-SCO3813. Site: TTGTTCGCATAGAATGCGAACAT at -21 (score 5.6). Genes: Bcav_0107 (CMM_2354): Transcriptional regulator, GntR family; SCO3813 (CMM_2353): integral membrane protein.

Biological process: Multidrug efflux
Regulator family: GntR/Others
Regulator locus tag: CMM_2354
Regulog: Bcav_0107 - Micrococcineae
